Pathway: protoporphyrin-IX biosynthesis
Organism: Cellvibrio japonicus (strain Ueda107) (Pseudomonas fluorescens subsp. cellulosa)

Class: Porphyrin-containing compound metabolism

Sub-pathway: 5-aminolevulinate from L-glutamyl-tRNA(Glu)
Step 2 of 2: Glutamate-1-semialdehyde 2,1-aminomutase, gene hemL (CJA_0880), UniProt B3PL68, EC 5.4.3.8
  (S)-4-amino-5-oxopentanoate = 5-aminolevulinate [RHEA:14265]
  Cofactors: pyridoxal 5'-phosphate
  Location: Cytoplasm
  Evidence for the pathway: by sequence model

Sub-pathway: coproporphyrinogen-III from 5-aminolevulinate
Step 4 of 4: Uroporphyrinogen decarboxylase, gene hemE (CJA_3144), UniProt B3PDU1, EC 4.1.1.37
  uroporphyrinogen III + 4 H(+) = coproporphyrinogen III + 4 CO2 [RHEA:19865]
  Location: Cytoplasm
  Evidence for the pathway: by sequence model
